Gene Expression Profile of the Hippocampus of Rats Subjected to Chronic Immobilization Stress
Gene Expression Profile of the Hippocampus of Rats Subjected to Chronic Immobilization Stress. Xiao-Hong Li, et al. PLoS One. 2013;8(3):e57621. PMC3609811, F2

The most significant inhibition of cell factor – cell factor receptor interaction path diagram of the 21- day stress group compared with the normal group. The green label for the channel of down-regulate genes: IL22RA2, IL9R, CCL5, CCL25. The red label for the path of the up-regulate gene: IL17RB.

Candidate Homo sapiens genes, from OCR of the figure and alias matching: TNF, IL6ST, CSF2, IL3, IL2, CCL20, CCL25, CCR9, OSM, KDR, OSMR, CCL22, FLT4, IL2RG, INHBE, NGFR, LIF, CCL21, EGF, EGFR, LIFR, CNTF, FLT3, BMPR2, LTA, IL4, CXCR4, BMP2, LTB, IL9, IFNK, BMP7, FAS, CCL14, CSF3, CD40, CCL23, LEP, IL21R, IL21, TSLP, IL20, CCL26, XCL2, IL24, CCL2, EPO, EDA, EDAR, PRL, IL23A, TPO, MPL
